MNXR117124: (S)-sulfopropanediol 2-dehydrogenase

Reaction: (2S)-3-sulfopropanediol (MNXM13761) + NADP(+) (MNXM5) = H(+) (MNXM1) + NADPH (MNXM738702) + 1-hydroxy-2-oxo-3-sulfopropane (MNXM9878)
Mass and charge balanced.
Compounds:
- (2S)-3-sulfopropanediol (MNXM13761; chebi:176527), C3H7O5S, charge -1, SMILES O=S(=O)([O-])C[C@@H](O)CO
- NADP(+) (MNXM5; chebi:58349), C21H25N7O17P3, charge -3, SMILES NC(=O)C1=CC=C[N+]([C@@H]2O[C@H](COP(=O)([O-])OP(=O)([O-])OC[C@H]3O[C@@H](N4C=NC5=C4N=CN=C5N)[C@H](OP(=O)([O-])[O-])[C@@H]3O)[C@@H](O)[C@H]2O)=C1
- H(+) (MNXM1; mnx:PROTON), H, charge 1, SMILES [H+]
- NADPH (MNXM738702; chebi:57783), C21H26N7O17P3, charge -4, SMILES NC(=O)C1=CN([C@@H]2O[C@H](COP(=O)([O-])OP(=O)([O-])OC[C@H]3O[C@@H](N4C=NC5=C4N=CN=C5N)[C@H](OP(=O)([O-])[O-])[C@@H]3O)[C@@H](O)[C@H]2O)C=CC1
- 1-hydroxy-2-oxo-3-sulfopropane (MNXM9878; metacycM:CPD-12694), C3H5O5S, charge -1, SMILES O=C(CO)CS(=O)(=O)[O-]
EC numbers: 1.1.1

The same reaction in each source database:
- MetaCyc RXN-11728: (2S)-2,3-dihydroxypropane-1-sulfonate + NADP+ => 1-hydroxy-2-oxo-3-sulfopropane + NADPH + H+
- ModelSEED rxn22083 ((S)-sulfopropanediol 2-dehydrogenase; RXN-11728.c): NADP + (S)-2,3-dihydroxypropane-1-sulfonate = NADPH + H+ + 2-oxo-3-hydroxy-propane-1-sulfonate
